Type: complex
Organism: Homo sapiens

Targets:
[this complex] up-regulates the quantity of sodium(1+) (chemical) by relocalization. PMID 26042603

Regulator: Nax cation channel complex SCN2B-SCN3B variant
Identifier: SIGNOR-C583
Members: SCN7A, SCN3B, SCN2B